Organism: Homo sapiens
Source: OmniPath curated transcription factor targets

Targets, with the resources that list them (2):
- YAP1 (Yes1 associated transcriptional regulator): KEGG
- RBP3 (retinol binding protein 3): KEGG

Transcription factor: BIRC5 (baculoviral IAP repeat containing 5)
